# Targets of SNF2

Organism: Saccharomyces cerevisiae S288C
Source: Saccharomyces Genome Database

Activated targets (4):
- CUP1-1 (YHR053C), metallothionein CUP1-1: cellular response to copper ion; chromatin immunoprecipitation, cellular response to copper ion
- CUP1-2 (YHR055C), metallothionein CUP1-2: cellular response to copper ion; chromatin immunoprecipitation, cellular response to copper ion
- SPL2 (YHR136C), Spl2p: Northern assay
- VTC3 (YPL019C), vacuolar transporter chaperone: Northern assay

Repressed targets (4):
- HSP26 (YBR072W), chaperone protein HSP26: reverse transcription polymerase chain reaction, cellular response to cadmium ion
- GTO1 (YGR154C), omega-class glutathione transferase: reverse transcription polymerase chain reaction, cellular response to cadmium ion
- ECM4 (YKR076W), S-glutathionyl-(chloro)hydroquinone reductase: reverse transcription polymerase chain reaction, cellular response to cadmium ion
- GTT2 (YLL060C), glutathione transferase GTT2: reverse transcription polymerase chain reaction, cellular response to cadmium ion

Targets with no stated sign (1):
- INM1 (YHR046C), inositol monophosphate 1-phosphatase INM1: chromatin immunoprecipitation-qPCR, cellular response to inositol

Regulator gene: YOR290C, SWI/SNF catalytic subunit SNF2
